Curated chemical-gene interactions, Comparative Toxicogenomics Database
Organism: Mus musculus

The compound results in decreased activity of protein:
- Bche (PMID 18656440)

Compound: profenamine (MeSH C084820)
